Organism: Arabidopsis thaliana
Source: AraCyc PMN 17

Steps:
1. ATP + UTP + L-glutamine + H2O => 2 H+ + ADP + phosphate + CTP + L-glutamate (EC 6.3.4.2)
   enzyme: CTP synthase (glutamine hydrolyzing), encoded by AT3G12670, AT1G30820, AT4G02120, AT2G34890, AT4G20320
2. 2 H2O + CTP => 2 H+ + 2 phosphate + CMP (EC 3.6.1.5)
   no enzyme is linked to this step in the database
3. 2 H2O + UTP => 2 H+ + 2 phosphate + UMP (EC 3.6.1.5)
   no enzyme is linked to this step in the database

Genes (12): emb2742, AT1G30820, AT4G02120, AT2G34890, AT4G20320, APY1, APY2, AT2G02970, AT1G14250, AT4G19180, AT1G14230, AT1G14240

This is the pathway UTP and CTP dephosphorylation II

Identifier: PWY-7177
Pathway class: UTP and CTP Dephosphorylation
References: PMID 9204706, 10409709, 9556635, 15576788, 8611638, 7721538

Summary:
Supporting evidence for this pathway in Arabidopsis thaliana col: This pathway is on the list of Accept-If-Predicted Pathways (AIPP) generated for the COMET project, which includes pathways that are present widely throughout the plant kingdom. The AIPP list contains pathways that are automatically accepted if they are predicted for any plant species database. However, AIPP pathways are not automatically imported into databases if they are not predicted by the Pathologic program. Summary from MetaCyc: The key enzyme of this pathway is apyrase (EC 3.6.1.5). Apyrases are active against both di- and triphosphate nucleotides (NDPs and NTPs) and hydrolyze NTPs to nucleotide monophosphates (NMPs) in two distinct successive phosphate-releasing steps, with NDPs as intermediates. They are widely distributed in eukaryotic cells from yeast [PMID 10409709] to mammals [PMID 9556635], but similar enzymes have also been reported in bacteria [PMID 15576788]. They differ from ATPases, which specifically hydrolyze ATP, by hydrolyzing both ATP and ADP (although the relative rates of ATP and ADP hydrolysis differ depending on the species) [PMID 8611638]. Apyrases can be divided into ecto-apyrases, in which the catalytic domain is outside the cell [PMID 7721538], and endo-apyrases, with the catalytic site inside the cell [PMID 8611638]. Ecto-apyrases participate in neurotransmission, blood platelet aggregation, and pressure regulation. Endo-apyrases are involved in protein glycosylation and sugar level control and in regulation of membrane integrity. Apyrases are well studied in lower [PMID 8703025, 10409709, 12686557] and higher eukaryotes [PMID 9364474, 11985621, 15122917, 16752921], and less so in plants [PMID 8579614, 17434987]. They appear to be absent from bacteria and archaea. Apyrases are involved in many functions, and the pathway may be utilized in different capacities depending on specific cases. One case that has been studied involves protein and lipid glycosylation within the Golgi apparatus. NDP-sugars are synthesized in the cytosol and translocated into the Golgi lumen via specific membrane carriers. After transfer of sugar residues to proteins and lipids by galactosyltransferases, the resulting NDPs is likely hydrolyzed by the apyrases to NMPs. In this way, the NDPs, which are highly inhibitory to galactosyltransferases, do not accumulate in the lumen of the Golgi apparatus. The NMPs then exit the Golgi lumen by exchange with new cytosolic NDP-sugars via an anti-porter [PMID 9204706, 10409709].
